A KEGG ortholog group

## Functional classification
  KEGG Orthology (KO) > Not Included in Pathway or Brite > Unclassified: signaling and cellular processes > Others

The ortholog described above: liver-expressed antimicrobial peptide 2
KEGG ortholog K25433
Symbol: LEAP2

## Genes in model organisms
  Homo sapiens (human): LEAP2
  Mus musculus (house mouse): Leap2
  Rattus norvegicus (rat): Leap2
  Danio rerio (zebrafish): si:dkey-22f5.9, 103909385, leap2

## References
  Krause A et al. Isolation and biochemical characterization of LEAP-2, a novel blood peptide expressed in the liver. Protein Sci 12:143-52 (2003) PMID:12493837
